L-tryptophan catabolic process (Dmel)
GO-CAM causal activity model. Organism: Drosophila melanogaster.

Activities:
1. L-tryptophan 2,3-dioxygenase activity, enabled by v [PMID 23333332]
   L-tryptophan zwitterion => N-formyl-L-kynurenine zwitterion
   occurs in: cytosol [GO_REF:0000024]
   part of: L-tryptophan catabolic process [PMID 23333332]
2. arylformamidase activity, enabled by KFase [PMID 22690733]
   N-formyl-L-kynurenine zwitterion => L-kynurenine zwitterion [PMID 22690733]
   occurs in: cytosol [PMID 4133038]
   part of: L-tryptophan catabolic process [PMID 22690733]
3. kynurenine 3-monooxygenase activity, enabled by cn [PMID 33170836]
   L-kynurenine zwitterion => 3-hydroxy-L-kynurenine zwitterion [PMID 33170836]
   occurs in: mitochondrial outer membrane [GO_REF:0000024]
   part of: L-tryptophan catabolic process [PMID 27114543]

Gene products: KFase, cn, v